Candidate Homo sapiens genes, from OCR of the figure and alias matching: SET, CD63, CD9

Caption: Graphical representation of exosomal cargo‐loading mechanisms. a) The endosomal sorting complexes required for transport (ESCRT) pathway involves the recognition of ubiquitinated proteins by the ESCRT‐0 complex, which recruits ESCRT‐I and ESCRT‐II to facilitate the clustering of cargo on endosomal membranes, leading to the assembly of ESCRT‐III that drives membrane budding and the formation of intraluminal vesicles (ILVs).[ 114, 115, 116, 117 ] b) ESCRT‐III, in conjunction with Alix, participates in RNA loading into ILVs by recruiting specific RNA‐binding proteins, enabling the incorporation of RNAs into nascent exosomes.[ 118, 119 ] c) The exosomal‐LAMP2A Loading of Cargo (e‐LLoC) mechanism facilitates the selective incorporation of proteins with ExoSignal motifs into nascent exosomes via heat shock cognate (HSC)70 binding to lysosomal‐associated membrane protein (LAMP2A) in endosomes enriched with tetraspanins such as cluster of differentiation (CD)63, operating independently of the ESCRT pathway.[ 28, 120, 121, 122 ] d) Caveolin influences RNA loading by recruiting heterogeneous nuclear ribonucleoproteins (hnRNPs) to endosomal membranes,[ 123, 124, 125 ] whereas neutral sphingomyelinase (nSMase)2 promotes the sorting of miRNAs into exosomes by converting sphingomyelin into ceramide.[ 126, 127 ]
Paper: Molecular Mechanisms of Extracellular Vesicle Biogenesis and Their Impact on the Design of Custom EVs. Luís Carvalho Ferraz, et al. Adv Healthc Mater. 2025 Jul 08;14(23). PMC12417789, F3
Pathway figure: Graphical representation of exosomal cargo‐loading mechanisms
